Ortholog: chloramphenicol 3-O phosphotransferase
KEGG ortholog K18554
Symbol: cpt
EC: 2.7.1.-

Genes in model organisms
* Mycobacterium tuberculosis H37Rv: Rv2636
